MTNAP1 (Homo sapiens): relations recorded in Comparative Toxicogenomics Database

MTNAP1 is affected by 17beta-hydroxy-17-methylestra-4,9,11-trien-3-one [PMID 17010196]; Lactic Acid [PMID 30851411]; N(alpha)-methyl-L-tryptophan [PMID 31054353]; aflatoxin B1 [PMID 27153756]; all-trans-retinoic acid [PMID 33167477]; benzo[a]pyrene diol epoxide I [PMID 26238291]; caffeine [PMID 35688186]; cisplatin [PMID 27392435]; copper(II) sulfate [PMID 19549813]; dioxygen [PMID 24236059]; doxorubicin [PMID 29803840]; ethyl methanesulfonate [PMID 23649840]; formaldehyde [PMID 23649840]; lead(0) [PMID 28903495]; methotrexate [PMID 24449571]; methyl methanesulfonate [PMID 23649840]; methylmercury chloride [PMID 28001369]; nickel atom [PMID 23195993]; ozone [PMID 35430440]; temozolomide [PMID 31758290]; urethane [PMID 28818685]; valproic acid [PMID 23179753, 25979313, 28001369].